Organism: Mus musculus
Source: miRTarBase
Content: experimentally tested microRNA to target interactions; genes are those of the organism named

Weak evidence from HITS-CLIP, PMID 21258322 (12):
Hpgds Dcdc2a Iws1 Anapc16 Tmem38b Ubxn4 Pdxk Asap3 Tcaim Lars2 Grap Ddx11

Weak evidence from HITS-CLIP, PMID 23142080 (1):
Sorcs3

Weak evidence from HITS-CLIP, PMID 23597149 (2):
Bcl2 Zfp408

Weak evidence from HITS-CLIP, PMID 25083871 (4):
Cdc37l1, Sh3bgrl, Coch, Ism1

microRNA: mmu-miR-3105-3p
